Kcnq4
Organism: Mus musculus
Protein name: Potassium voltage-gated channel subfamily KQT member 4

Ligands in cell-cell communication lists:
- Leukotriene D4: listed by MEBOCOST; metabolite channel